Regulation of IGF Activity by IGFBP

Organism: Homo sapiens
Source: Reactome R-HSA-381426

Part of: Metabolism of proteins

The family of Insulin like Growth Factor Binding Proteins (IGFBPs) share 50% amino acid identity with conserved N terminal and C terminal regions responsible for binding Insulin like Growth Factors I and II (IGF I and IGF II). Most circulating IGFs are in complexes with IGFBPs, which are believed to increase the residence of IGFs in the body, modulate availability of IGFs to target receptors for IGFs, reduce insulin like effects of IGFs, and act as signaling molecules independently of IGFs.
About 75% of circulating IGFs are in 1500 220 KDa complexes with IGFBP3 and ALS. Such complexes are too large to pass the endothelial barrier. The remaining 20 25% of IGFs are bound to other IGFBPs in 40 50 KDa complexes. IGFs are released from IGF:IGFBP complexes by proteolysis of the IGFBP. IGFs become active after release, however IGFs may also have activity when still bound to some IGFBPs.
IGFBP1 is enriched in amniotic fluid and is produced in the liver under control of insulin (insulin suppresses production). IGFBP1 binding stimulates IGF function. It is unknown which if any protease degrades IGFBP1.
IGFBP2 is enriched in cerebrospinal fluid; its binding inhibits IGF function. IGFBP2 is not significantly degraded in circulation.
IGFB3, which binds most IGF in the body is enriched in follicular fluid and found in many other tissues. IGFBP 3 may be cleaved by plasmin, thrombin, Prostate specific Antigen (PSA, KLK3), Matrix Metalloprotease-1 (MMP1), and Matrix Metalloprotease-2 (MMP2). IGFBP3 also binds extracellular matrix and binding lowers its affinity for IGFs. IGFBP3 binding stimulates the effects of IGFs.
IGFBP4 acts to inhibit IGF function and is cleaved by Pregnancy associated Plasma Protein A (PAPPA) to release IGF.
IGFBP5 is enriched in bone matrix; its binding stimulates IGF function. IGFBP5 is cleaved by Pregnancy Associated Plasma Protein A2 (PAPPA2), ADAM9, complement C1s from smooth muscle, and thrombin. Only the cleavage site for PAPPA2 is known.
IGFBP6 is enriched in cerebrospinal fluid. It is unknown which if any protease degrades IGFBP6.
PMID: 12466191, 11751371, 12904166, 11606061, 12379487, 17047378

Steps, following the curated links (steps without a link are placed after those that make their inputs):

Step 1: Formation of the IGF:IGFBP3:ALS complex
IGFBP3 binds IGF I or IGF II via the conserved N terminus and C terminus of IGFBP 3. IGFBP3 also binds ALS via the C terminal portion of IGFBP3. The interaction is dependent on the glycosylation of ALS.
IGFBP3, which binds most IGF in the body, is enriched in follicular fluid and found in many other tissues. IGFBP3 may be cleaved by plasmin, thrombin, Prostate specific Antigen (PSA, KLK3), Matrix Metalloprotease-1 (MMP1), and Matrix Metalloprotease-2 (MMP2). IGFBP3 also binds extracellular matrix and binding lowers its affinity for IGFs. IGFBP3 stimulates the effects of IGFs.
Inputs: IGFALS + IGF1,2 + IGFBP3
Outputs: IGF:IGFBP3:ALS
Location: extracellular region
Where:
  IGF1,2 = any of IGF1, IGF2(25-91)
  IGF:IGFBP3:ALS = complex of IGFALS, IGF1,2, IGFBP3
PMID: 7683646, 15126567, 12466191, 7543116, 15485880, 9709957, 7519608, 8781553, 1370451, 10810289, 10026136, 11788658, 7689487, 11250653, 12810533, 10681634, 9497324, 2476804, 11316783, 12379487, 15469690, 17047378
Followed by: step 2, step 13, step 3, step 12, step 4

Step 2: Thrombin proteolyzes IGF:IGFBP3:ALS
Thrombin cleaves IGFBP-3 in the IGF:IGFBP-3:ALS Complex between amino acids 124 and 125 and between amino acids 233 and 234, releasing IGF.
Inputs: IGF:IGFBP3:ALS
Outputs: IGFALS + IGF1,2 + IGFBP3(125-233) + IGFBP3(28-124) + IGFBP3(234-291)
Location: extracellular region
Catalyst: FIIa, serine-type endopeptidase activity (EC 3.4.21.-)
Where:
  FIIa = complex of 6 Ca2+, F2(364-622), F2(315-363)
PMID: 12466191, 11739083, 12379487, 17047378, 8817670

Step 3: Prostate-specific Antigen proteolyzes IGF:IGFBP3:ALS
Prostate specific Antigen (PSA, KLK3) cleaves IGFBP-3 in the IGF:IGFBP-3:ALS Complex between amino acids 186 and 187. Other cleavage sites were observed but not reproducibly. These may have been caused by impurities in the PSA preparation.
Inputs: IGF:IGFBP3:ALS
Outputs: IGFBP3(28-186) + IGFBP3(187-291) + IGFALS + IGF1,2
Location: extracellular region
Catalyst: Prostate Specific Antigen, serine-type endopeptidase activity (EC 3.4.21.-)
Where:
  Prostate Specific Antigen = any of KLK3, KLK2, KLK1, KLK13
PMID: 1383255, 7525824, 12466191, 11751371, 7525634, 7538844, 10218588, 12379487, 17047378, 8817670
Follows, from another pathway: PKN1 in complex with AR positively regulates expression of KLK2 and KLK3 (in Activated PKN1 stimulates transcription of AR (androgen receptor) regulated genes KLK2 and KLK3)

Step 4: Matrix metalloproteinase proteolyzes IGF:IGFBP3:ALS
Matrix Metalloprotease-1 and -2 cleave IGFBP-3 in the IGF:IGFBP-3:ALS Complex between amino acids 126 and 127, releasing IGF. The reaction has been demonstrated in vivo.
Inputs: IGF:IGFBP3:ALS
Outputs: IGFBP3(127-291) + IGFALS + IGF1,2 + IGFBP3(28-126)
Location: extracellular region
Catalyst: MMP1,2, metalloendopeptidase activity (EC 3.4.24.-)
Where:
  MMP1,2 = any of MMP1(100-469), MMP2(110-660)
PMID: 7523391, 12466191, 9922210, 12379487, 8817670, 17047378

Step 5: Formation of the IGF:IGFBP5:ALS complex
IGFBP 5 binds IGF I or IGF II via the conserved N terminus and C terminus of IGFBP 5. IGFBP 5 also binds ALS via the central portion of IGFBP 5. About 55% of IGF:IGFBP 5 complexes contain ALS.
IGFBP 5 is enriched in bone matrix and acts to stimulate IGF function. IGFBP 5 is cleaved by Pregnancy associated Plasma Protein A2 (PAPP A2), ADAM 9, complement C1s from smooth muscle, and thrombin. Only the cleavage site for PAPP A2 is known.
About 55% of IGF:IGFBP 5 complexes contain ALS; 45% contain only IGF and IGFBP 5.
Inputs: IGFALS + IGF1,2 + IGFBP5
Outputs: IGF:IGFBP5:ALS
Location: extracellular region
Where:
  IGF:IGFBP5:ALS = complex of IGFALS, IGF1,2, IGFBP5
PMID: 7683646, 15126567, 12466191, 7519608, 8781553, 10810289, 11788658, 9786878, 7689487, 9497324, 11316783, 12379487, 10614670, 17047378
Followed by: step 6

Step 6: PAPP-A2 proteolyzes IGF:IGFBP5:ALS
Both Pregnancy Associated Plasma Protein A (PAPP-A) and A2 (PAPP-A2) cleave IGFBP-5 in the IGF:IGFBP-5:ALS Complex between amino acids 163 and 164, releasing IGF. PPAP-A has also been shown to cleave IGFBP-5 that is not complexed with IGF.
Inputs: IGF:IGFBP5:ALS
Outputs: IGFALS + IGFBP5(21-163) + IGF1,2 + IGFBP5(164-272)
Location: extracellular region
Catalyst: PAPPA,PAPPA2, metalloendopeptidase activity (EC 3.4.24.-)
Where:
  PAPPA,PAPPA2 = any of PAPPA, PAPPA2
PMID: 11788658, 12466191, 11522292, 11264294, 11606061, 12379487, 17047378

Step 7: IGFBP4 binds IGF forming IGF:IGFBP4
IGFBP 4 binds IGF I or IGF II via the conserved N terminus and C terminus of IGFBP 4.
Inputs: IGF1,2 + IGFBP4
Outputs: IGF:IGFBP4
Location: extracellular region
Where:
  IGF:IGFBP4 = complex of IGFBP4, IGF1,2
PMID: 7683646, 12466191, 7519608, 7689487, 12904166, 8781553, 15642270, 12379487, 17047378
Followed by: step 8

Step 8: PAAP-A proteolyzes IGF:IGFBP4
Pregnancy associated Plasma Protein A (PPAP-A) cleaves IGFBP-4 in the IGF:IGFBP-4 Complex between amino acids 156 and 157, releasing IGF.
Inputs: IGF:IGFBP4
Outputs: IGFBP4(22-156) + IGF1,2 + IGFBP4(157-237)
Location: extracellular region
Catalyst: PAPPA,PAPPA2, metalloendopeptidase activity (EC 3.4.24.-)
PMID: 12466191, 12904166, 11158056, 17249697, 10898936, 10077652, 17312271, 12241545, 12379487, 17047378

Step 9: IGFBP6 binds IGF forming IGF:IGFBP6
IGFBP-6 binds IGF I or IGF II via the conserved N terminus and C terminus of IGFBP-6. IGFBP-6 binds IGF II with greater affinity than IGF I.
Inputs: IGF1,2 + IGFBP6
Outputs: IGF:IGFBP6
Location: extracellular region
Where:
  IGF:IGFBP6 = complex of IGF1,2, IGFBP6
PMID: 7683646, 12466191, 15525596, 7525263, 7689487, 15308688, 10951195, 8781553, 12379487, 17047378

Step 10: IGFBP1 binds IGF forming IGF:IGFBP1
IGFBP 1 binds IGF I or IGF II via the conserved N terminus and C terminus of IGFBP 1.
IGFBP 1 is enriched in amniotic fluid and is produced in the liver under control of insulin (insulin suppresses production). IGFBP 1 acts to stimulate IGF function. It is unknown which if any protease degrades IGFBP 1.
Inputs: IGF1,2 + IGFBP1
Outputs: IGF:IGFBP1
Location: extracellular region
Where:
  IGF:IGFBP1 = complex of IGF1,2, IGFBP1
PMID: 7683646, 12466191, 7543116, 7519608, 7689487, 8781553, 9733769, 12379487, 17047378

Step 11: IGFBP2 binds IGF forming IGF:IGFBP2
IGFBP 2 binds IGF I or IGF II via the conserved N terminus and C terminus of IGFBP 2.
IGFBP 2 is enriched in cerebrospinal fluid and inhibits IGF function. IGFBP 2 is not significantly degraded in circulation.
Inputs: IGFBP2 + IGF1,2
Outputs: IGF:IGFBP2
Location: extracellular region
Where:
  IGF:IGFBP2 = complex of IGF1,2, IGFBP2
PMID: 7683646, 12466191, 7543116, 11751371, 2479552, 7519608, 7689487, 17985932, 10912521, 12379487, 17047378

Step 12: Plasmin proteolyzes IGF:IGFBP-3:ALS
Plasmin cleaves IGFBP-3 in the IGF:IGFBP-3:ALS Complex between amino acids 124 and 125 and between amino acids 187 and 188, releasing IGF.
Inputs: IGF:IGFBP3:ALS
Outputs: IGFBP3(188-291) + IGFBP3(125-187) + IGFALS + IGF1,2 + IGFBP3(28-124)
Location: extracellular region
Catalyst: Plasmin, serine-type endopeptidase activity (EC 3.4.21.-)
Where:
  Plasmin = complex of PLG(20-580), PLG(581-810)
PMID: 8894645, 12466191, 10990447, 7527330, 11739083, 7588299, 8964575, 12379487, 17047378, 8817670

Step 13: Cathepsin G proteolyzes IGF:IGFBP3:ALS
Cathepsin G cleaves IGFBP-3 between amino acids 168 and 169 and between amino acids 226 and 227, releasing IGF from the IGF:IGFBP-3:ALS Complex.
Inputs: IGF:IGFBP3:ALS
Outputs: IGFBP3(227-291) + IGFALS + IGF1,2 + IGFBP3(169-226) + IGFBP3(28-168)
Location: extracellular region
Catalyst: Cathepsin G [plasma membrane], serine-type endopeptidase activity (EC 3.4.21.-)
Where:
  Cathepsin G = any of CTSG, GZMH
PMID: 10512690

Step 14: FAM20C phosphorylates FAM20C substrates
Extracellular serine/threonine protein kinase FAM20C is an extracellular kinase that can phosphorylate a broad range of secreted protein. FAM20C is bound and allosterically activated by the pseudokinase FAM20A (Tagliabracchi et al. 2012, 2015, Cui et al. 2015).
Loss of function mutations in Fam20C cause Raine Syndrome, an osteosclerotic bone dysplasia (Faundes et al. 2014).
Inputs: 105 ATP + FAM20C:FAM20C substrates
Outputs: FAM20C:Phosphorylated FAM20C substrates + 105 ADP
Location: endoplasmic reticulum lumen
Catalyst: FAM20C:FAM20C substrates, protein serine/threonine kinase activity (active unit: FAM20C) (EC 2.7.11.-)
Activated by: FAM20C:FAM20A
Where:
  FAM20C:FAM20C substrates = complex of FAM20C substrates, FAM20C
  FAM20C substrates = any of ADAM10, AFP, AHSG, ALB, AMBN, AMELX, AMTN, ANO8(2-1232), APLP2, APOA1(19-267), APOA2, APOA5, APOB-100, apoE, APOL1, APP(18-770), BMP15, BMP4, BPIFB2, C3(23-1663), C4A(20-675), CALU, CDH2, CHGB, CHRDL1, CKAP4, CP, CSF1, CST3, CYR61 (CCN1), DMP1, DNAJC3, ENAM, EVA1A, FBN1(45-2731), FGA, FGF23, FGG, FN1, FSTL1, FSTL3, FUCA2, Factor V precursor (F5), GAS6, GOLM1, GPC3, HRC, HSP90B1, IGFBP1, IGFBP3, IGFBP4, IGFBP5, IGFBP7, IL6, ITIH2, KNG1, KTN1, LAMB1, LAMB2, LAMC1, LGALS1, LTBP1, MATN3, MBTPS1, MELTF, MEN1, MEPE, MFGE8, MGAT4A, MIA3, MSLN, MXRA8, NOTUM, NUCB1, P4HB, PCSK9, PDIA6, PENK, PNPLA2, PRKCSH, PROC, PRSS23, QSOX1, RCN1, SCG2, SCG3, SDC2, SERPINA1, SERPINA10, SERPINC1, SERPIND1, SHISA5, SPARCL1, SPP1, SPP2, STC2, TF, TGOLN2, TIMP1, TMEM132A, TNC, VCAN, VGF, VWA1, WFS1
  FAM20C:Phosphorylated FAM20C substrates = complex of FAM20C products, FAM20C
  FAM20C products = any of p-ADAM10, p-AFP, p-AHSG, p-ALB, p-AMBN, p-AMELX, p-AMTN, p-ANO8, p-APLP2, p-APOA1, p-APOA2, p-APOA5, APOB-100 {phosphorylated residue}, p-APOE, p-APOL1, p-APP, p-BMP15, p-BMP4, p-BPIFB2, p-C3, p-C4A, p-CALU, p-CDH2, p-CHGB, p-CHRDL1, p-CKAP4, p-CP, p-CSF1, p-CST3, p-CYR61 (CCN1), p-DMP1, p-DNAJC3, p-ENAM, p-EVA1A, p-FBN1, p-FGA, p-FGF23, p-FGG, p-FN1, p-FSTL1, p-FSTL3, p-FUCA2, p-Factor V precursor (F5), p-GAS6, p-GOLM1, p-GPC3, p-HRC, p-HSP90B1, p-IGFBP1, p-IGFBP3, p-IGFBP4, p-IGFBP5, p-IGFBP7, p-IL6, p-ITIH2, p-KNG1, p-KTN1, p-LAMB1, p-LAMB2, p-LAMC1, p-LGALS1, p-LTBP1, p-MATN3, p-MBTPS1, p-MELTF, p-MEN1, p-MEPE, p-MFGE8, p-MGAT4A, p-MIA3, p-MSLN, p-MXRA8, p-NOTUM, p-NUCB1, p-P4HB, p-PCSK9, p-PDIA6, p-PENK, p-PNPLA2, p-PRKCSH, p-PROC, p-PRSS23, p-QSOX1, p-RCN1, p-SCG2, p-SCG3, p-SDC2, p-SERPINA1, p-SERPINA10, p-SERPINC1, p-SERPIND1, p-SHISA5, p-SPARCL1, p-SPP1, p-SPP2, p-STC2, p-TF, p-TGOLN2, p-TIMP1, p-TMEM132A, p-TNC, p-VCAN, p-VGF, p-VWA1, p-WFS1
  p-ADAM10: with phosphorylated residue
  p-AFP: with phosphorylated residue
  p-AHSG: with phosphorylated residue
  p-ALB: with phosphorylated residue
  p-AMBN: with phosphorylated residue
  p-AMELX: with phosphorylated residue
  p-AMTN: with phosphorylated residue
  p-ANO8: with phosphorylated residue
  p-APLP2: with phosphorylated residue
  p-APOA1: with phosphorylated residue
  p-APOA2: with phosphorylated residue
  p-APOA5: with phosphorylated residue
  p-APOE: with phosphorylated residue
  p-APOL1: with phosphorylated residue
  p-APP: with phosphorylated residue
  p-BMP15: with phosphorylated residue
  p-BMP4: with phosphorylated residue
  p-BPIFB2: with phosphorylated residue
  p-C3: with phosphorylated residue
  p-C4A: with phosphorylated residue
  p-CALU: with phosphorylated residue
  p-CDH2: with phosphorylated residue
  p-CHGB: with phosphorylated residue
  p-CHRDL1: with phosphorylated residue
  p-CKAP4: with phosphorylated residue
  p-CP: with phosphorylated residue
  p-CSF1: with phosphorylated residue
  p-CST3: with phosphorylated residue
  p-CYR61 (CCN1): with phosphorylated residue
  p-DMP1: with phosphorylated residue
  p-DNAJC3: with phosphorylated residue
  p-ENAM: with phosphorylated residue
  p-EVA1A: with phosphorylated residue
  p-FBN1: with phosphorylated residue
  p-FGA: with phosphorylated residue
  p-FGF23: with phosphorylated residue
  p-FGG: with phosphorylated residue
  p-FN1: with phosphorylated residue
  p-FSTL1: with phosphorylated residue
  p-FSTL3: with phosphorylated residue
  p-FUCA2: with phosphorylated residue
  p-Factor V precursor (F5): with phosphorylated residue
  p-GAS6: with phosphorylated residue
  p-GOLM1: with phosphorylated residue
  p-GPC3: with phosphorylated residue
  p-HRC: with phosphorylated residue
  p-HSP90B1: with phosphorylated residue
  p-IGFBP1: with phosphorylated residue
  p-IGFBP3: with phosphorylated residue
  p-IGFBP4: with phosphorylated residue
  p-IGFBP5: with phosphorylated residue
  p-IGFBP7: with phosphorylated residue
  p-IL6: with phosphorylated residue
  p-ITIH2: with phosphorylated residue
  p-KNG1: with phosphorylated residue
  p-KTN1: with phosphorylated residue
  p-LAMB1: with phosphorylated residue
  p-LAMB2: with phosphorylated residue
  p-LAMC1: with phosphorylated residue
  p-LGALS1: with phosphorylated residue
  p-LTBP1: with phosphorylated residue
  p-MATN3: with phosphorylated residue
  p-MBTPS1: with phosphorylated residue
  p-MELTF: with phosphorylated residue
  p-MEN1: with phosphorylated residue
  p-MEPE: with phosphorylated residue
  p-MFGE8: with phosphorylated residue
  p-MGAT4A: with phosphorylated residue
  p-MIA3: with phosphorylated residue
  p-MSLN: with phosphorylated residue
  p-MXRA8: with phosphorylated residue
  p-NOTUM: with phosphorylated residue
  p-NUCB1: with phosphorylated residue
  p-P4HB: with phosphorylated residue
  p-PCSK9: with phosphorylated residue
  p-PDIA6: with phosphorylated residue
  p-PENK: with phosphorylated residue
  p-PNPLA2: with phosphorylated residue
  p-PRKCSH: with phosphorylated residue
  p-PROC: with phosphorylated residue
  p-PRSS23: with phosphorylated residue
  p-QSOX1: with phosphorylated residue
  p-RCN1: with phosphorylated residue
  p-SCG2: with phosphorylated residue
  p-SCG3: with phosphorylated residue
  p-SDC2: with phosphorylated residue
  p-SERPINA1: with phosphorylated residue
  p-SERPINA10: with phosphorylated residue
  p-SERPINC1: with phosphorylated residue
  p-SERPIND1: with phosphorylated residue
  p-SHISA5: with phosphorylated residue
  p-SPARCL1: with phosphorylated residue
  p-SPP1: with phosphorylated residue
  p-SPP2: with phosphorylated residue
  p-STC2: with phosphorylated residue
  p-TF: with phosphorylated residue
  p-TGOLN2: with phosphorylated residue
  p-TIMP1: with phosphorylated residue
  p-TMEM132A: with phosphorylated residue
  p-TNC: with phosphorylated residue
  p-VCAN: with phosphorylated residue
  p-VGF: with phosphorylated residue
  p-VWA1: with phosphorylated residue
  p-WFS1: with phosphorylated residue
  FAM20C:FAM20A = complex of FAM20C, FAM20A
PMID: 25789606, 22582013, 26091039

Members (124): ADAM10, AFP, AHSG, ALB, AMBN, AMELX, AMTN, ANO8, APLP2, APOA1, APOA2, APOA5, APOB, APOE, APOL1, APP, BMP15, BMP4, BPIFB2, C3, C4A, CALU, CCN1, CDH2, CHGB, CHRDL1, CKAP4, CP, CSF1, CST3, CTSG, DMP1, DNAJC3, ENAM, EVA1A, F2, F5, FAM20A, FAM20C, FBN1, FGA, FGF23, FGG, FN1, FSTL1, FSTL3, FUCA2, GAS6, GOLM1, GPC3, GZMH, HRC, HSP90B1, IGF1, IGF2, IGFALS, IGFBP1, IGFBP2, IGFBP3, IGFBP4, IGFBP5, IGFBP6, IGFBP7, IL6, ITIH2, KLK1, KLK13, KLK2, KLK3, KNG1, KTN1, LAMB1, LAMB2, LAMC1, LGALS1, LTBP1, MATN3, MBTPS1, MELTF, MEN1, MEPE, MFGE8, MGAT4A, MIA3, MMP1, MMP2, MSLN, MXRA8, NOTUM, NUCB1, P4HB, PAPPA, PAPPA2, PCSK9, PDIA6, PENK, PLG, PNPLA2, PRKCSH, PROC, PRSS23, QSOX1, RCN1, SCG2, SCG3, SDC2, SERPINA1, SERPINA10, SERPINC1, SERPIND1, SHISA5, SPARCL1, SPP1, SPP2, STC2, TF, TGOLN2, TIMP1, TMEM132A, TNC, VCAN, VGF, VWA1, WFS1